Occurrence, Cytoplasmic vacuolization (Renal tubule) leads to Decreased, Sodium reabsorption
Key event relationship 819, AOP-Wiki
Upstream event: Occurrence, Cytoplasmic vacuolization (Renal tubule)
Downstream event: Decreased, Sodium reabsorption

Taxa (evidence): Sprague-Dawley, human

Part of:
- Kidney dysfunction by decreased thyroid hormone (AOP 128)